Therapeutic potential of the human endogenous retroviral envelope protein HEMO: a pan‐cancer analysis
Therapeutic potential of the human endogenous retroviral envelope protein HEMO: a pan‐cancer analysis. Amélie Kasperek, et al. Mol Oncol. 2022 Apr;16(7):1451-1473. PMC8978518, F9

Model for the regulation of HEMO expression in cancer. A ‘MER34 retrovirus’ was endogenized in an ancestral mammal genome about 100 mya, as a multi‐copy ERV family. Following genetic evolution, only one env ORF remains present in human genome on chromosome 4, having lost its 5′ LTR and being transcribed from a cellular CpG‐rich promoter. This sequence was previously described as HEMO (Human Endogenous MER34 ORF) []. Methylation of its promoter could participate in the HEMO silencing in somatic cells (*CpG methylation). In cancer, besides epigenetic modifications, such as hypomethylation of the HEMO promoter, we propose that the Wnt/β‐catenin pathway is an upstream regulator of HEMO expression. Activation of this signaling pathway, due to genetic or epigenetic alterations, is frequently observed in tumors and results in the accumulation of β‐catenin and its subsequent translocation to the nucleus of the tumor cell. Once in the nuclear compartment, β‐catenin associates with TCF to form a complex that binds WREs (‘Wnt Responsive Elements’) and thus activates transcription of numerous target genes. Among them, transcription factors could in turn activate HEMO transcription. Alternatively, HEMO could directly be activated by the β‐catenin/TCF complex. These mechanisms could also drive HEMO activation in stem cells and placenta where this gene is expressed as membrane and shed HEMO proteins []. mb, membrane; LTR, long terminal repeat; TF, transcription factor, TFBS, transcription factor binding site.

Automatic matches of the figure's words to Homo sapiens gene names (unchecked): MB, CTNNB1, TF, APC, AXIN2, LRP6, LRP5
